Biogenesis, secretion, and structure of exosomes
Emerging roles of exosomes in the diagnosis and treatment of kidney diseases. Huanhuan Cao, et al. Front Pharmacol. 2025;16(NA). PMC12041035, F1

Biogenesis, secretion, and structure of exosomes. Extracellular components can enter the cell via intracellular endocytosis. The biogenesis of exosomes begins with the formation of early endosomes, which are formed by invagination of the cytoplasmic membrane. These early endosomes subsequently mature into late endosomes, which can evolve into MVBs through the accumulation of numerous intraluminal vesicles (ILVs). There are two recognized pathways for regulating MVBs, namely, endosomal sorting complexes required for transport (ESCRT)-dependent and ESCRT-independent mechanisms. Mature MVBs may either fuse with lysosomes for degradation or are transported to the cell membrane to merge with the plasma membrane, thereby releasing their luminal vesicles as exosomes into the extracellular space. Exosomes are mainly enriched with a variety of biologically active substances, including lipids, proteins (e.g., major histocompatibility complex (MHC), integrins, tetra-transmembrane proteins, and heat shock proteins), and nucleic acids (DNA, mRNA, miRNA, lncRNA, and circRNA)

Possible Homo sapiens genes, matched automatically to the figure's text: CD63, CD9, CD82, CD81
